SORCS1 (Homo sapiens): relations recorded in Comparative Toxicogenomics Database
Pathway Commons computed the links between genes from records about chemicals. Many just mean that two genes share a chemical or a treatment in the cited papers.

SORCS1 has its expression controlled by NOG [PMID 27188386].
SORCS1 is affected by 2-methylcholine [PMID 21179406]; 4,4'-sulfonyldiphenol [PMID 31601247]; Arsenic Trioxide [PMID 26705709]; all-trans-retinoic acid [PMID 23724009]; benzo[a]pyrene [PMID 15034205, 22316170, 27901495]; bis(2-ethylhexyl) phthalate [PMID 31163220]; bisphenol A [PMID 31601247]; cadmium atom [PMID 35301059]; carbamazepine [PMID 25979313]; disodium selenite [PMID 18175754]; dorsomorphin [PMID 27188386]; entinostat [PMID 26272509, 27188386]; fulvestrant [PMID 31601247]; lead(0) [PMID 28903495]; mercury dibromide [PMID 26272509, 27188386]; phenylmercury acetate [PMID 26272509, 27188386]; triadimefon [PMID 26705709]; trichostatin A [PMID 24935251, 26272509, 27188386]; triclosan [PMID 30510588]; valproic acid [PMID 23179753, 24935251, 25979313, 28001369].